MNXR99742: Fucosyltransferase 3 (galactoside 3(4)-L-fucosyltransferase, Lewis blood group included) 1

Reaction: GDP (MNXM1103285) + (Gal)3 (Glc)1 (GlcNAc)1 (LFuc)2 (Cer)1 (MNXM163060) = GDP-L-fucose (MNXM1364175) + Type IB glycolipid (MNXM163600)
Not balanced or not checked.
Compounds:
- GDP (MNXM1103285; chebi:58189), C10H12N5O11P2, charge -3, SMILES NC1=NC2=C(N=CN2[C@@H]2O[C@H](COP(=O)([O-])OP(=O)([O-])[O-])[C@@H](O)[C@H]2O)C(=O)N1
- (Gal)3 (Glc)1 (GlcNAc)1 (LFuc)2 (Cer)1 (MNXM163060; biggM:fucgalfucgalacglcgalgluside_cho)
- GDP-L-fucose (MNXM1364175; chebi:17009), C16H25N5O15P2, charge 0, SMILES C[C@@H]1OC(OP(=O)(O)OP(=O)(O)OC[C@H]2O[C@@H](N3C=NC4=C3N=C(N)NC4=O)[C@H](O)[C@@H]2O)[C@@H](O)[C@H](O)[C@@H]1O
- Type IB glycolipid (MNXM163600; biggM:galfucgalacglcgalgluside_hs), C57H99N2O32*, charge 0, SMILES [*]C(=O)N[C@@H](CO[C@@H]1O[C@H](CO)[C@@H](O[C@@H]2O[C@H](CO)[C@H](O)[C@H](O[C@@H]3O[C@H](CO)[C@@H](O)[C@H](O[C@@H]4O[C@H](CO)[C@H](O)[C@H](O[C@H]5O[C@H](CO)[C@H](O)[C@H](O)[C@H]5O)[C@H]4O[C@@H]4O[C@@H](C)[C@@H](O)[C@@H](O)[C@@H]4O)[C@H]3NC(C)=O)[C@H]2O)[C@H](O)[C@H]1O)[C@H](O)/C=C/CCCCCCCCCCCCC

The same reaction in each source database:
- BiGG FUT35g_cho (Fucosyltransferase 3 (galactoside 3(4)-L-fucosyltransferase, Lewis blood group included) 1): GDP C10H12N5O11P2 + H+ + (Gal)3 (Glc)1 (GlcNAc)1 (LFuc)2 (Cer)1 = GDP-L-fucose + Type IB glycolipid
